# The Transmembrane Protease Serine 3 (TMPRSS3) Family (TC 8.A.131)

Transporter Classification Database family. Class 8: Accessory Factors Involved in Transport; subclass 8.A: Auxiliary transport proteins. 15 transport systems.

8.A.131.1.1  The transmembrane protease serine system 3, TMPRSS3 (ECHOS1, TADG12, UNQ323/PRO382) of 454 aas and 1 very large hydrophobic N-terminal TMS. It is involved in activation of ENaC in the inner ear (Guipponi et al. 2002). The C-terminal half of the protein is homologous to part of the multidomain serine protease/channel protein with TC# 1.A.17.3.1, but no other protein in this latter family. A short sequence in the N-terminal region shows similarity with members of TC family 9.B.87. Mutations in the gene encoding TMPRSS3 cause human hearing loss. Tang et al. 2019 investigate the role of TMPRSS3, showing that a defect leads to hair cell apoptosis without altering the development of hair cells and the formation of the mechanotransduction apparatus. Prior to degeneration, Tmprss3-KO hair cells show reduced numbers of BK channels and lower expression of genes encoding calcium ion-binding proteins, suggesting disruption in intracellular homeostasis. A proteolytically active TMPRSS3 was detected on cell membranes in addition to the ER of cells in inner ear organoids (Tang et al. 2019). TMPRSS3 regulates cell viability and apoptosis processes via regulation of the circ-Slc4a2, miR-182 and Akt cascade (Zhang et al. 2019).
Example: TMPRSS3 of Homo sapiens
Protein: TMPRSS3 (P57727) - Transmembrane protease serine 3 - Homo sapiens (Human) - 1 TMS - Endoplasmic reticulum membrane / Single-pass type II membrane protein

8.A.131.1.2  Serine protease 27-like protein of 321 aas and 1 N-terminal TMS. This protein shows significant similarity with the TMEM106B protein with TC# 9.B.23.1.2.
Example: Serine protease 27 of Electrophorus electricus
Protein: XP_026871449.1 - serine protease 27-like - Electrophorus electricus

8.A.131.1.3  Serine protease 55 of 369 aas and 1 TMS.
Example: Serine protease 55 of Neophocaena asiaeorientalis asiaeorientalis (Yangtze finless porpoise)
Protein: XP_024602704.1 - serine protease 55 - Neophocaena asiaeorientalis asiaeorientalis

8.A.131.1.4  Suppressor of tumorigenicity 14 protein, ST-14 or St14 = Matriptase; membrane-type serine protease 1, MT-SP1; prostamin; serine protease 14; serine protease TADG-15; tumor-associated differentially-expressed gene 15 protein, of 855 aas and one N-terminal TMS (Alef et al. 2009). Mitochondrial localization of St14-encoding transmembrane serine protease is involved in neural stem/progenitor cell bioenergetics through binding to the F0F1-ATP synthase complex (Fang et al. 2019). Inhibitors include HAI-1 and HAI-2 (TC# 8.A.198). Mutations in ST-14 can give rise to congenital ichtyoses (Serra et al. 2022).
Example: ST-14 of Homo sapiens
Protein: ST14 (Q9Y5Y6) - Suppressor of tumorigenicity 14 protein - Homo sapiens (Human) - 1 TMS - Membrane / Single-pass type II membrane protein
Structures: 1EAW, 1EAX, 2GV6, 2GV7, 3BN9, 3NCL, 3NPS, 3P8F, 3P8G, 3SO3, 4IS5, 4ISL, 4ISN, 4ISO, 4JYT, 4JZ1, 4JZI, 4O97, 4O9V, 4R0I, 5LYO, 6N4T

8.A.131.1.5  Kallikrein 3, KLK3, of 261 aas and 1 N-terminal TMS. It and TMPRSS2 (TC# 8.A.131.1.6) can be used for molecular lymph-node staging in prostate cancer patients undergoing prostatectomy (Lunger et al. 2020).
Example: KLK3 of Homo sapiens
Substrates: protein
Protein: Klk1b3 (P00756) - Kallikrein 1-related peptidase b3 - Mus musculus (Mouse)

8.A.131.1.6  TMPRSS2 of 492 aas and one TMS near the N-terminus. It and kallikrein 3, KLK3 (TC# 8.A.131.1.5) can be used for molecular lymph-node staging in prostate cancer patients undergoing prostatectomy (Lunger et al. 2020). Camostat mesylate is a potent inhibitor of the human transmembrane protease, serine 2 (TMPRSS2) and is under investigation for its effectiveness in COVID-19 patients. Its active metabolite is 4-(4-guanidinobenzoyloxy)phenylacetic acid (GBPA). OATP2B1 is inhibited by GBPA with an IC50 of 11 muM (Weiss et al. 2021). Although nafamostat and camostat have been identified as TMPRSS2 inhibitors, severe side effects such as cerebral hemorrhage, anaphylactoid reaction, and cardiac arrest shock greatly hamper their clinical use. Flupirtine, a selective neuronal potassium channel opener, is a potential TMPRSS2 inhibitor (Chen et al. 2021). TMPRSS2 proteolytically activates the epithelial sodium channel (ENaC) (TC# 1.A.6) by cleaving the channel's gamma-subunit (Sure et al. 2022). Dual inhibition of vacuolar-ATPase and TMPRSS2 is required for complete blockade of SARS-CoV-2 entry into cells (Icho et al. 2022). This is because an essential step in the infection life cycle of SARS-CoV-2 is the proteolytic activation of the viral spike (S) protein, which enables membrane fusion and entry into the host cell. Two distinct classes of host proteases have been implicated in S protein activation: cell-surface serine proteases, such as the cell-surface transmembrane protease, serine 2 (TMPRSS2), and endosomal cathepsins, leading to entry through either the cell-surface route or the endosomal route, respectively (Icho et al. 2022). Potential TMPRSS2 inhibitors for COVID-19 treatments have been identified in chinese medicines (Yang et al. 2023). Angiotensin converting enzyme 2 (ACE-2), transmembrane serine protease 2 (TMPRSS-2) and Neuropilin-1 cellular receptors support the entry of SARS-CoV-2 into susceptible human target cells including astrocytes in the blood brain barrier (BBB) (Malik et al. 2023).
Example: TMPRSS2 of Homo sapiens
Substrates: protein
Protein: TMPRSS2 (O15393) - Transmembrane protease serine 2 - Homo sapiens (Human) - 1 TMS - Secreted

8.A.131.1.7  Transmembrane protease serine 11A, TMPRSS11A, ECRG1, HATL1, HESP, a Type II transmembrane serine proteases of 421 aas and one N-terminal TMS. It may play a role in cellular senescence. Overexpression inhibits cell growth and induces G1 cell cycle arrest. It is expressed on the surface of airway epithelial cells and has been shown to cleave and activate spike proteins of the severe acute respiratory syndrome (SARS), SARS-2 and the Middle East respiratory syndrome (MERS) coronaviruses (CoVs). The activation cleavage of human TMPRSS11A is mediated by autocatalysis, and activation cleavage occurred before the protein reached the cell surface (Zhang et al. 2020). TMPRSS11a is an age-altered, tissue specific regulator of migration and wound healing (Fernandez et al. 2021).
Example: ECRG1 of Homo sapiens
Substrates: protein
Protein: TMPRSS11A (Q6ZMR5) - Transmembrane protease serine 11A - Homo sapiens (Human) - 1 TMS - Membrane / Single-pass type II membrane protein

8.A.131.1.8  Corin (CRN) or TMPRESS10 or atrial natriuretic peptide-converting enzyme of 1042 aas with an N-terminal TMS. See family description for details.
Example: Corin of Homo sapiens
Protein: CORIN (Q9Y5Q5) - Atrial natriuretic peptide-converting enzyme - Homo sapiens (Human) - 1 TMS - Secreted

8.A.131.1.9  Chmotrypsinogen-like protease of 263 aas and 1 N-terminal TMS.
Example: Chmotrypsin-like protease of Chrysochloris asiatica (Cape golden mole)
Protein: XP_006860226.1 - PREDICTED: chymotrypsinogen B-like - Chrysochloris asiatica - 1 TMS

8.A.131.1.10  Transmembrane protease serine 4 isoform X1 of 433 aas and 1 N-terminal TMS.
Example: Protease of Physeter catodon (sperm whale)
Protein: XP_007101883.2 - transmembrane protease serine 4 isoform X1 - Physeter catodon - 1 TMS

8.A.131.1.12  Hepsin, Hpn or IMPRESS1, of 417 aas and 1 N-terminal TMS. The N-glycan in the scavenger receptor cysteine-rich domain of hepsin promotes intracellular trafficking and cell surface expression (Sun et al. 2020). Hpn is a serine protease that cleaves extracellular substrates, and contributes to the proteolytic processing of growth factors, such as HGF and MST1/HGFL (Ganesan et al. 2011, Herter et al. 2005). It plays a role in cell growth and maintenance of cell morphology (Torres-Rosado et al. 1993), Ganesan et al. 2011), and also in the proteolytic processing of ACE2 (Heurich et al. 2014). It mediates the proteolytic cleavage of urinary UMOD that is required for UMOD polymerization (Brunati et al. 2015).
Example: Hpn of Homo sapiens
Substrates: protein
Protein: HPN (P05981) - Serine protease hepsin - Homo sapiens (Human) - 1 TMS - Cell membrane / Single-pass type II membrane protein

8.A.131.1.13  Transmembrane protease serine 13, TMPRSS13. of 586 aas. Posttranslational modifications of serine protease TMPRSS13 regulate zymogen activation, proteolytic activity, and cell surface localization (Martin et al. 2021).
Example: TMPRSS13 of Homo sapiens
Substrates: protein
Protein: TMPRSS13 (Q9BYE2) - Transmembrane protease serine 13 - Homo sapiens (Human) - 1 TMS - Membrane / Single-pass type II membrane protein

8.A.131.1.14  Serine protease 30, SP30 or PRSS30; Distal intestinal serine protease; Transmembrane serine protease 1, TMSP-1; Transmembrane serine protease 8, Tmprss8, of 304 aas with at least two TMSs, N- and C-terminal, and possibly two more at residues 60 and 235. It is a sodium channel activator (Okumura et al. 2013).
Example: SP30 of Rattus norvegicus
Protein: Prss30 (P83748) - Serine protease 30 - Rattus norvegicus (Rat) - Cell membrane / Lipid-anchor

8.A.131.1.15  Haptoglobin, HP(T), or zonulin (a modulator of tight junctions; see TC# 1.H.1) of 406 aas and 0 TMSs. As a result of hemolysis, hemoglobin is found to accumulate in the kidney and is secreted in the urine. Haptoglobin captures and combines with free plasma hemoglobin to allow hepatic recycling of heme iron and to prevent kidney damage. Haptoglobin also acts as an antioxidant, has antibacterial activity, and plays a role in modulating many aspects of the acute phase response. Hemoglobin/haptoglobin complexes are rapidly cleared by the macrophage CD163 scavenger receptor expressed on the surface of liver Kupfer cells through an endocytic lysosomal degradation pathway. The uncleaved form of allele alpha-2 (2-2), known as zonulin, plays a role in intestinal permeability (Fasano 2011), allowing intercellular tight junction disassembly, and controlling the equilibrium between tolerance and immunity to non-self antigens (Zengil and Laloğlu 2023). Zonulin and occludin levels in bipolar disorder (BD) increase independently of the disease stage. Consideration of the role of IP in the pathogenesis of BD may be helpful in determining the appropriate treatment modality (Zengil and Laloğlu 2023).
Example: Haptoglobulin/zonulin of Homo sapiens
Protein: HP (P00738) - Haptoglobin - Homo sapiens (Human) - Secreted

8.A.131.1.16  Thrombin-like enzyme gyroxin B1.3 or VSP13 of 262 aas and 1 N-terminal TMS. It is a thrombin-like snake venom serine protease that displays a specificity similar to trypsin and releases only fibrinopeptide A in the conversion of fibrinogen to fibrin. It reversibly increases the permeability of the blood brain barrier (BBB) in mice (Alves da Silva et al. 2011). It also induces the barrel rotation syndrome in mice, which is manifested by gyroxin-like, rapid rolling motions (Camillo et al. 2001, Alves da Silva et al. 2011). This syndrome may be due to its effect on BBB permeability, and certainly also to other actions affecting endogenous substrates present in the endothelium, nervous tissues or blood. It also shows a moderate inhibitory activity on the human voltage-gated potassium channel Kv10.1/KCNH1/EAG1 (58% current inhibition at 5 uM) (Boldrini-França et al. 2020). It blocks Kv10.1/KCNH1/EAG1 in a time and dose-dependent manner and with a mechanism independent of its enzymatic activity. It may have a preference in interacting with Kv10.1/KCNH1/EAG1 in its closed state, since the inhibitory effect of the toxin is decreased at more depolarized potentials.
Example: VSP13 of Crotalus durissus terrificus ( South American rattlesnake)
Substrates: protein
Protein: B0FXM1 - Thrombin-like enzyme gyroxin B1.3 - Crotalus durissus terrificus (South American rattlesnake) - Secreted